NAD/NADP-NADH/NADPH mitochondrial interconversion

Organism: Saccharomyces cerevisiae S288C
Source: YeastCyc 27.5

Steps:
1. NAD+ + ATP => H+ + NADP+ + ADP (EC 2.7.1, 2.7.1.23; NAD-KIN-RXN)
   enzyme: NAD(+) kinase, encoded by UTR1 (YJR049C); activated by Mg2+, Mn2+, Zn2+; inhibited by p-chloromercuribenzoate, mercuric chloride, NADPH; Km ATP 600 µM, NAD+ 500 µM; evidence: experimental, PMID 11425472, 8662826, 16680368, 15978040, 16760478
   enzyme: NAD(+) kinase, encoded by POS5 (YPL188W); Km ATP 890 µM, NAD+ 5300 µM; evidence: experimental, PMID 12727869, 12912900, 20889970, 16621727, 16680368, 19158096. Note: Vmax/Km (NAD) = 0.98  Vmax/Km (ATP) = 3.9
   enzyme: NAD(+) kinase, encoded by YEF1 (YEL041W); activated by Co2+, Mg2+, Ca2+, Mn2+; inhibited by Na+, mercuric chloride, Zn2+, Cu2+, Fe2+, Li+; Km ATP 170 µM, NAD+ 1900 µM; evidence: experimental, PMID 15978040
2. an aldehyde + NAD+ + H2O => a carboxylate + NADH + 2 H+ (EC 1.2.1.3; ALDHDEHYDROG-RXN)
   enzyme: aldehyde:NAD+ oxidoreductase, encoded by ALD3 (YMR169C), ALD2 (YMR170C); evidence: experimental, PMID 10407263
   enzyme: aldehyde dehydrogenase, encoded by ALD4 (YOR374W); activated by K+ (allosteric); evidence: experimental, PMID 9675847
   enzyme: aldehyde dehydrogenase (NAD+), encoded by ALD5 (YER073W); activated by K+ (allosteric); evidence: experimental, PMID 9059631
   follows step 3
3. ubiquinone-6 + H+ [in] + NADH [in] => ubiquinol-6 + NAD+ [in] (EC 1.6.5.9; RXN0-5330-YEAST; location: inner membrane (sensu Gram-negative Bacteria))
   enzyme: NADH:ubiquinone oxidoreductase 2 (external), encoded by NDE2 (YDL085W); Km NADH 272 µM; evidence: experimental, PMID 11502169, 9696750, 9733747, 10781551, 12032156. Note: Vmax/Km = 4.2
   enzyme: NADH:ubiquinone oxidoreductase 1 (external), encoded by NDE1 (YMR145C); Km NADH 272 µM; evidence: experimental, PMID 11502169, 9696750, 9733747, 10781551, 12032156. Note: Vmax/Km = 4.2
   enzyme: NADH:ubiquinone oxidoreductase (internal), encoded by NDI1 (YML120C); inhibited by AMP (competitive), flavone (uncompetitive); Km NADH 31 µM; kcat NADH 500 /s; evidence: experimental, PMID 11370674, 21220430, 17200125, 3138118, 1735444, 1900238, 23086143
4. NADH + ATP => H+ + NADPH + ADP (EC 2.7.1, 2.7.1.86; NADH-KINASE-RXN)
   enzyme: NADH kinase, encoded by POS5 (YPL188W); Km ATP 450 µM, NADH 490 µM; evidence: experimental, PMID 12727869, 12912900, 20889970, 16621727, 16680368, 19158096. Note: Vmax/Km (NAD) = 121  Vmax/Km (ATP) = 99.1
   enzyme: NADH kinase, encoded by YEF1 (YEL041W); activated by Mg2+, Ca2+, Mn2+, Co2+; inhibited by Cu2+, Li+, Zn2+, Na+, mercuric chloride, Fe2+; Km NADH 2000 µM; evidence: experimental, PMID 15978040
   enzyme: NADH kinase, encoded by UTR1 (YJR049C); activated by Mn2+, Zn2+, Mg2+; inhibited by NADPH, p-chloromercuribenzoate, mercuric chloride; Km NADH 3900 µM; evidence: experimental, PMID 11425472, 15978040
   follows step 2
5. an aldehyde + NADP+ + H2O => a carboxylate + NADPH + 2 H+ (EC 1.2.1.4; ALDEHYDE-DEHYDROGENASE-NADP+-RXN)
   enzyme: aldehyde dehydrogenase, encoded by ALD4 (YOR374W); evidence: experimental, PMID 9675847
   enzyme: aldehyde dehydrogenase (NADP+), encoded by ALD5 (YER073W); evidence: experimental, PMID 9059631
   enzyme: aldehyde:NADP+ oxidoreductase, encoded by ALD6 (YPL061W); activated by Mg2+ (allosteric); evidence: experimental, PMID 9473035, 9392076, 12586697
   follows step 1

Genes (12): UTR1, POS5, YEF1, ALD3, ALD2, ALD4, ALD5, NDE2, NDE1, NDI1, ALD6, HFD1

Identifier: PWY-7269-YEAST
Pathway class: NAD Metabolism
Linked pathways: NAD+ -> NAD de novo biosynthesis II (from tryptophan)
Evidence: experimental
References: PMID 22404877, 19211509, 21349851, 1900238, 12727869, 3789705, 12912900, 9675847, 9059631, 19158096, 16760478, 23086143, 1735444, 3138118, 9733747, 9696750, 10781551, 12032156

Summary:
NAD+ and its reduced and phosphorylated derivatives are essential metabolites in all organisms and are, except for protons, water and oxygen, integrated with more biochemical reactions than any other biochemical agent [PMID 22404877]. As major players involved in energy metabolism, electron transfer and indispensable metabolic cycles the various NAD+ species have attracted much attention and generated significant research efforts in elucidating their specific roles in relevant catalyses. In addition, there is growing evidence that NAD+ species also operate in signaling pathways [PMID 19211509, 21349851]. 

In Saccharomyces cerevisiae the interconvertibility of the various NAD+ species is of utmost importance for maintaining the redox balance of the cells which, in turn determines growth efficiency and metabolite excretion [PMID 1900238]. For example, Baker's yeast requires NADPH in the mitochondria for protection against oxidative stress and the operation of several biosynthetic pathways [PMID 12727869]. The various pyridine nucleotides, in particular NADH cannot permeate the inner membrane of mitochondrion. For that reason direct transversal exchanges of NAD+ and reduced and/or phosphorylated derivatives from the cytosol to the mitochondria and vice versa are not possible. Moreover, yeast does not possess transhydrogenases, hence cannot directly convert NAD+ and NADPH into NADP+ and NADH [PMID 3789705]. Consequently, to ensure the availability of the required NAD+ metabolites in each organelle, yeast has developed independent sets of interconversion reactions that provide the supply of all NAD+ types through various enzymatic reactions.

In the mitochondria of Saccharomyces two main sources for the generation of NADPH have been proposed. The NADH kinase encoded by the POS5 gene is considered to be the main provider of NADPH in the mitochondrion by phosphorylation of NADH. However, since POS5 also works as NAD kinase [PMID 12727869, 12912900] this reaction followed by the dehydrogenase reaction of potassium-activated aldehyde dehydrogenase, mitochondrial/aldehyde dehydrogenase, mitochondrial [PMID 9675847, 9059631] is the other source for the synthesis of NADPH in Saccharomyces mitochondria [PMID 19158096]. The deletion of both the mitochondrial POS5 and cytosolic UTR1 (see NAD/NADP-NADH/NADPH cytosolic interconversion (yeast)) is lethal in yeast but the loss of one of the main NADH kinases can be partially compensated [PMID 16760478]. The oxidation of cytosolic NADH via the mitochondrial respiration chain is catalyzed by three NADH:ubiquinone oxidoreductases, one internal, i.e. NDI1 [PMID 23086143, 1900238, 1735444, 3138118] and two external, i.e. NDE1/NDE2 [PMID 9733747, 9696750, 10781551, 12032156]. The malate-aspartate shuttle in coordination with the 2 external NADH:ubiquinone oxidoreductases is also considered to contribute to the reoxidation of cytosolic NADH [PMID 9696750].
